A KEGG ortholog group

## Pathways
TGF-beta signaling pathway (map04350)
Integrin signaling (map04518)
Cytoskeleton in muscle cells (map04820)

## Diseases
Marfan syndrome (H00653)
MASS phenotype (H00661)
Ectopia lentis (H00662)
Weill-Marchesani syndrome (H00673)
Geleophysic dysplasia (H00900)
Stiff skin syndrome (H01173)
Acromicric dysplasia (H02228)

## Functional classification
KEGG Orthology (KO) > Brite Hierarchies > Protein families: signaling and cellular processes > Glycosaminoglycan binding proteins
Glycosaminoglycan binding proteins > Heparan sulfate / Heparin > Extracellular matrix molecules

This ortholog is fibrillin 1.
KEGG ortholog K06825
Symbol: FBN1

## Genes in model organisms
Homo sapiens (human): FBN1
Mus musculus (house mouse): Fbn1
Rattus norvegicus (rat): Fbn1
Danio rerio (zebrafish): fbn1

## Cross-references
GO: 0030023

## References
Corson GM et al. Fibrillin binds calcium and is coded by cDNAs that reveal a multidomain structure and alternatively spliced exons at the 5' end. Genomics 17:476-84 (1993) PMID:7691719
